4-Methylene-L-glutamate <=> 4-Methylene-2-oxoglutarate
KEGG reaction R02713

Equation:
4-Methylene-L-glutamate <=> 4-Methylene-2-oxoglutarate

Compounds:
* 4-Methylene-L-glutamate (C00651, C6H9NO4)
* 4-Methylene-2-oxoglutarate (C06035, C6H6O5)

Substrate-product pairs:
* 4-Methylene-L-glutamate / 4-Methylene-2-oxoglutarate (RC00006)

Pathways:
* C5-Branched dibasic acid metabolism (map00660)

Comment:
* incomplete reaction
